EC 1.13.11.3: protocatechuate 3,4-dioxygenase (BRENDA) (part 4 of 4)
Reaction: 3,4-dihydroxybenzoate + O2 = 3-carboxy-cis,cis-muconate

Substrates and products in Acinetobacter baylyi ADPU54: 3,4-dihydroxybenzoate + O2 -> 3-carboxy-cis,cis-muconate [Zimmermann 2009]

References:
[Zimmermann 2009] Zimmermann, T.; Sorg, T.; Siehler, S.Y.; Gerischer, U. Role of Acinetobacter baylyi Crc in catabolite repression of enzymes for aromatic compound catabolism (2009), J. Bacteriol., 191, 2834-2842.